Organism: Bacillus subtilis subsp. natto

Member: Glutathione hydrolase proenzyme, gene ggt, UniProt P63186, EC 3.4.19.13, 2.3.2.2
  an N-terminal (5-L-glutamyl)-[peptide] + an alpha-amino acid = 5-L-glutamyl amino acid + an N-terminal L-alpha-aminoacyl-[peptide] [RHEA:23904] PMID:1371053
  glutathione + H2O = L-cysteinylglycine + L-glutamate [RHEA:28807]
  an S-substituted glutathione + H2O = an S-substituted L-cysteinylglycine + L-glutamate [RHEA:59468]
  Regulation: Inhibited by glucose.
  Location: Secreted

Pathway: glutathione metabolism (sulfur metabolism) in Bacillus subtilis subsp. natto.
